Organism: Homo sapiens

Complexes listed under this subunit:
- InsP3R1-HAP1A-Htt complex: HTT, HAP1, [this subunit] [Compleat; PMID 12873381]
- Epo-R-IP(3)R type II-TRPC2 complex: EPOR, ITPR2, [this subunit] [Compleat; PMID 15329338]

Subunit: ITPR1